Kinetic measurements of one enzymatic reaction
Akkermansia muciniphila: beta-N-acetylhexosaminidase (EC 3.2.1.52), Amuc_0868 (B2UQG6). Source: Structural and biochemical analyses of β-N-acetylhexosaminidase Am0868 from Akkermansia muciniphila involved in mucin degradation (PMID 32819592).
  - forward direction; rate law Michaelis-Menten; recombinant; 37 °C; kcat/Km(p-Nitrophenyl-N-acetyl-beta-D-glucosaminide) 1.73e+05 ± 6000 M^-1 s^-1, kcat 51.39 ± 2.65 s^-1, concentration(p-Nitrophenyl-N-acetyl-beta-D-glucosaminide) 0.0001 to 0.002 M, Km(p-Nitrophenyl-N-acetyl-beta-D-glucosaminide) 0.000297 ± 2.5e-05 M
  - forward direction
Bifidobacterium longum: beta-N-acetylhexosaminidase (EC 3.2.1.52), B7GN69. Source: Release and utilization of N-acetyl-D- glucosamine from human milk oligosaccharides by Bifidobacterium longum subsp. infantis (PMID 22579845).
  - forward direction
Bifidobacterium longum: beta-N-acetylhexosaminidase (EC 3.2.1.52), B7GNQ7. Source: Release and utilization of N-acetyl-D- glucosamine from human milk oligosaccharides by Bifidobacterium longum subsp. infantis (PMID 22579845).
  - forward direction
Bifidobacterium longum: beta-N-acetylhexosaminidase (EC 3.2.1.52), B7GPV6. Source: Release and utilization of N-acetyl-D- glucosamine from human milk oligosaccharides by Bifidobacterium longum subsp. infantis (PMID 22579845).
  - forward direction
Caenorhabditis elegans: beta-N-acetylhexosaminidase (EC 3.2.1.52), hex-1 (Q22492). Source: Biosynthesis of truncated N-linked oligosaccharides results from non-orthologous hexosaminidase-mediated mechanisms in nematodes, plants, and insects (PMID 17636254).
  - forward direction; rate law Michaelis-Menten; recombinant; pH 5.5, 37 °C; concentration(p-Nitrophenyl-N-acetyl-beta-D-glucosaminide) 0 to 0.0025 M, Km(p-Nitrophenyl-N-acetyl-beta-D-glucosaminide) 0.0011 M
Cellulomonas fimi: beta-N-acetylhexosaminidase (EC 3.2.1.52), nag3 (Q7WUL3). Source: Characterization of a beta-N-acetylhexosaminidase and a beta-N-acetylglucosaminidase/beta-glucosidase from Cellulomonas fimi (PMID 16762038).
  - forward direction; rate law Michaelis-Menten; recombinant; pH 7.08, 25 °C; kcat 0.18 s^-1, concentration(p-Nitrophenyl-N-acetyl-beta-D-glucosaminide) 0 to 0.007 M, kcat/Km(p-Nitrophenyl-N-acetyl-beta-D-glucosaminide) 6.7e+04 M^-1 s^-1, concentration(unknown compound) 0.00309 mg/ml, Km(p-Nitrophenyl-N-acetyl-beta-D-glucosaminide) 2.7e-06 ± 2e-07 M
Cellulomonas fimi: beta-N-acetylhexosaminidase (EC 3.2.1.52), hex20 (Q7WUL4). Source: Characterization of a beta-N-acetylhexosaminidase and a beta-N-acetylglucosaminidase/beta-glucosidase from Cellulomonas fimi (PMID 16762038).
  - forward direction; rate law Michaelis-Menten; recombinant; pH 7.08, 25 °C; kcat 482 s^-1, concentration(p-Nitrophenyl-N-acetyl-beta-D-glucosaminide) 0 to 0.0015 M, Km(p-Nitrophenyl-N-acetyl-beta-D-glucosaminide) 5.3e-05 M, kcat/Km(p-Nitrophenyl-N-acetyl-beta-D-glucosaminide) 9.09e+06 M^-1 s^-1, concentration(unknown compound) 5.59e-05 mg/ml
Enterococcus faecalis: beta-N-acetylhexosaminidase (EC 3.2.1.52), ndoE (Q6U890). Source: Mechanism of cooperative N-glycan processing by the multi-modular endoglycosidase EndoE (PMID 35241669).
  - forward direction
Lactobacillus casei: beta-N-acetylhexosaminidase (EC 3.2.1.52), A0A0S1NLJ3. Source: The Extracellular Wall-Bound β-N- Acetylglucosaminidase from Lactobacillus casei Is Involved in the Metabolism of the Human Milk Oligosaccharide Lacto-N-Triose (PMID 26546429).
  - forward direction
Rattus norvegicus: beta-N-acetylhexosaminidase (EC 3.2.1.52), Hexa (Q641X3), Hexb (Q6AXR4). Source: Effects of several alcohols on glycosidase activities in rat liver and brain (PMID 1499277).
  - forward direction; tissue liver; pH 4.5, 37 °C; Km(p-Nitrophenyl-N-acetyl-beta-D-glucosaminide) 0.00113 ± 0.00015 M, Vmax 2.262e-07 ± 2e-08 katal g^-1, concentration(p-Nitrophenyl-N-acetyl-beta-D-glucosaminide) 0.0015 to 0.004 M
  - forward direction; tissue liver; pH 4.5, 37 °C; concentration(p-Nitrophenyl-N-acetyl-beta-D-glucosaminide) 0.0015 to 0.004 M, Km(p-Nitrophenyl-N-acetyl-beta-D-glucosaminide) 0.00114 ± 0.00026 M, Vmax 1.495e-07 ± 2.5e-08 katal g^-1
  - forward direction; tissue brain; pH 4.5, 37 °C; concentration(p-Nitrophenyl-N-acetyl-beta-D-glucosaminide) 0.0015 to 0.004 M, Vmax 8.35e-08 ± 1.283e-08 katal g^-1, Km(p-Nitrophenyl-N-acetyl-beta-D-glucosaminide) 0.00087 ± 0.00013 M
  - forward direction; tissue brain; pH 4.5, 37 °C; Vmax 7.45e-08 ± 9.5e-09 katal g^-1, concentration(p-Nitrophenyl-N-acetyl-beta-D-glucosaminide) 0.0015 to 0.004 M, Km(p-Nitrophenyl-N-acetyl-beta-D-glucosaminide) 0.00121 ± 8e-05 M
  - forward direction; tissue brain; pH 4.5, 37 °C; Vmax 7.1e-08 ± 7.667e-09 katal g^-1, concentration(p-Nitrophenyl-N-acetyl-beta-D-glucosaminide) 0.0015 to 0.004 M, Km(p-Nitrophenyl-N-acetyl-beta-D-glucosaminide) 0.00091 ± 0.00035 M
Rattus norvegicus: beta-N-acetylhexosaminidase (EC 3.2.1.52), Hexb (Q6AXR4), Hexa (Q641X3). Source: Effects of several alcohols on glycosidase activities in rat liver and brain (PMID 1499277).
  - forward direction; tissue liver; pH 4.5, 37 °C; Km(p-Nitrophenyl-N-acetyl-beta-D-glucosaminide) 0.00044 ± 7e-05 M, Vmax 1.337e-07 ± 2.733e-08 katal g^-1, concentration(p-Nitrophenyl-N-acetyl-beta-D-glucosaminide) 0.0001 to 0.001 M
  - forward direction; tissue liver; pH 4.5, 37 °C; concentration(p-Nitrophenyl-N-acetyl-beta-D-glucosaminide) 0.0001 to 0.001 M, Vmax 1.382e-07 ± 3.883e-08 katal g^-1, Km(p-Nitrophenyl-N-acetyl-beta-D-glucosaminide) 0.0004 ± 4e-05 M
  - forward direction; tissue liver; pH 4.5, 37 °C; Vmax 1.035e-07 ± 1.033e-08 katal g^-1, Km(p-Nitrophenyl-N-acetyl-beta-D-glucosaminide) 0.00041 ± 1e-05 M, concentration(p-Nitrophenyl-N-acetyl-beta-D-glucosaminide) 0.0001 to 0.001 M
  - forward direction; tissue liver; pH 4.5, 37 °C; Km(p-Nitrophenyl-N-acetyl-beta-D-glucosaminide) 0.0004 ± 3e-05 M, Vmax 1.575e-07 ± 6.333e-09 katal g^-1, concentration(p-Nitrophenyl-N-acetyl-beta-D-glucosaminide) 0.0001 to 0.001 M
  - forward direction; tissue liver; pH 4.5, 37 °C; concentration(p-Nitrophenyl-N-acetyl-beta-D-glucosaminide) 0.0001 to 0.001 M, Km(p-Nitrophenyl-N-acetyl-beta-D-glucosaminide) 0.00043 ± 4e-05 M, Vmax 1.34e-07 ± 3.25e-08 katal g^-1
  - forward direction; tissue liver; pH 4.5, 37 °C; concentration(p-Nitrophenyl-N-acetyl-beta-D-glucosaminide) 0.0015 to 0.004 M, Vmax 1.885e-07 ± 5e-08 katal g^-1, Km(p-Nitrophenyl-N-acetyl-beta-D-glucosaminide) 0.00117 ± 0.00014 M
  - forward direction; tissue liver; pH 4.5, 37 °C; concentration(p-Nitrophenyl-N-acetyl-beta-D-glucosaminide) 0.0015 to 0.004 M, Km(p-Nitrophenyl-N-acetyl-beta-D-glucosaminide) 0.00112 ± 8e-05 M, Vmax 1.735e-07 ± 6.567e-08 katal g^-1
  - forward direction; tissue liver; pH 4.5, 37 °C; Km(p-Nitrophenyl-N-acetyl-beta-D-glucosaminide) 0.00111 ± 0.00018 M, Vmax 1.772e-07 ± 3.367e-08 katal g^-1, concentration(p-Nitrophenyl-N-acetyl-beta-D-glucosaminide) 0.0015 to 0.004 M
  - forward direction; tissue brain; pH 4.5, 37 °C; Vmax 5.317e-08 ± 1.5e-08 katal g^-1, Km(p-Nitrophenyl-N-acetyl-beta-D-glucosaminide) 0.00034 ± 3e-05 M, concentration(p-Nitrophenyl-N-acetyl-beta-D-glucosaminide) 0.0001 to 0.001 M
  - forward direction; tissue brain; pH 4.5, 37 °C; Km(p-Nitrophenyl-N-acetyl-beta-D-glucosaminide) 0.00035 ± 9e-05 M, concentration(p-Nitrophenyl-N-acetyl-beta-D-glucosaminide) 0.0001 to 0.001 M, Vmax 4.817e-08 ± 1.35e-08 katal g^-1
  - forward direction; tissue brain; pH 4.5, 37 °C; Vmax 3.617e-08 ± 5e-10 katal g^-1, Km(p-Nitrophenyl-N-acetyl-beta-D-glucosaminide) 0.00029 ± 5e-05 M, concentration(p-Nitrophenyl-N-acetyl-beta-D-glucosaminide) 0.0001 to 0.001 M
  - forward direction; tissue brain; pH 4.5, 37 °C; concentration(p-Nitrophenyl-N-acetyl-beta-D-glucosaminide) 0.0001 to 0.001 M, Km(p-Nitrophenyl-N-acetyl-beta-D-glucosaminide) 0.00032 ± 2e-05 M, Vmax 6.267e-08 ± 2.333e-09 katal g^-1
  - forward direction; tissue brain; pH 4.5, 37 °C; concentration(p-Nitrophenyl-N-acetyl-beta-D-glucosaminide) 0.0001 to 0.001 M, Vmax 6.117e-08 ± 8.667e-09 katal g^-1, Km(p-Nitrophenyl-N-acetyl-beta-D-glucosaminide) 0.00031 ± 3e-05 M
  - forward direction; tissue brain; pH 4.5, 37 °C; concentration(p-Nitrophenyl-N-acetyl-beta-D-glucosaminide) 0.0015 to 0.004 M, Km(p-Nitrophenyl-N-acetyl-beta-D-glucosaminide) 0.00084 ± 0.00018 M, Vmax 8.55e-08 ± 1.05e-08 katal g^-1
  - forward direction; tissue brain; pH 4.5, 37 °C; Vmax 7.1e-08 ± 2e-08 katal g^-1, concentration(p-Nitrophenyl-N-acetyl-beta-D-glucosaminide) 0.0015 to 0.004 M, Km(p-Nitrophenyl-N-acetyl-beta-D-glucosaminide) 0.00115 ± 0.00028 M
Vibrio furnissii: beta-N-acetylhexosaminidase (EC 3.2.1.52), nagZ (P96157). Source: Molecular cloning and characterization of a novel beta-N-acetyl-D-glucosaminidase from Vibrio furnissii (PMID 8969206).
  - forward direction; activated by NaCl; rate law Michaelis-Menten; recombinant; pH 7, 22 °C; Vmax 1.833e-05 mol s^-1 g^-1, concentration(unknown compound) 0.0025 mg/ml, Km(p-Nitrophenyl-N-acetyl-beta-D-glucosaminide) 0.00044 M, concentration(p-Nitrophenyl-N-acetyl-beta-D-glucosaminide) 0.0002 to 0.00142 M, concentration(NaCl) 0.4 M
  - forward direction; activated by NaCl; rate law Noncompetitive product inhibition; recombinant; pH 7, 22 °C; concentration(unknown compound) 0.0025 mg/ml, concentration(N-Acetyl-beta-D-glucosamine) 0 to 0.00125 M, Ki(N-Acetyl-beta-D-glucosamine) 0.00021 M, concentration(p-Nitrophenyl-N-acetyl-beta-D-glucosaminide) 7.3e-05 to 0.00065 M, concentration(NaCl) 0.4 M
  - forward direction; activated by NaCl; inhibited by N4-(Acetyl-beta-D-glucosaminyl)asparagine; rate law Inhibition; recombinant; pH 7, 22 °C; concentration(unknown compound) 0.0025 mg/ml, Ki(N4-(Acetyl-beta-D-glucosaminyl)asparagine) 0.0004 M, concentration(p-Nitrophenyl-N-acetyl-beta-D-glucosaminide) 5e-05 M, concentration(NaCl) 0.0004 M
  - forward direction; activated by NaCl; inhibited by Naphthyl-beta-N-acetylglucosamine; rate law Inhibition; recombinant; pH 7, 22 °C; concentration(unknown compound) 0.0025 mg/ml, concentration(NaCl) 0.0004 M, Ki(Naphthyl-beta-N-acetylglucosamine) 4.5e-05 M, concentration(p-Nitrophenyl-N-acetyl-beta-D-glucosaminide) 5e-05 M
  - forward direction; activated by NaCl; inhibited by O-(2-Acetamido-2-deoxy-D-glucopyranosylidene)-amino-N-phenylcarbamate; rate law Inhibition; recombinant; pH 7, 22 °C; Ki(O-(2-Acetamido-2-deoxy-D-glucopyranosylidene)-amino-N-phenylcarbamate) 3e-07 M, concentration(NaCl) 0.0004 M, concentration(unknown compound) 0.0025 mg/ml, concentration(p-Nitrophenyl-N-acetyl-beta-D-glucosaminide) 5e-05 M
  - forward direction; activated by NaCl; inhibited by p-(6-Aminohexanoyl-amido)-phenyl-beta-S-N-acetylglucosamine
  - forward direction; activated by NaCl; inhibited by p-Nitrophenyl-beta-S-N-acetylglucosamine
  - forward direction; activated by NaCl; inhibited by N-Acetylglucosamine 6-phosphate

Reaction: H2O + p-Nitrophenyl-N-acetyl-beta-D-glucosaminide <-> p-Nitrophenol + N-Acetyl-beta-D-glucosamine (SABIO-RK)
MetaNetX Reaction: MNXR134062